MNXR171123: reaction in the MetaNetX namespace

Reaction: a cytidine in mRNA (MNXM1091043) + acetyl-CoA (MNXM1104266) + ATP (MNXM3) + H2O (WATER) = an N(4)-acetylcytidine in mRNA (MNXM1091044) + ADP (MNXM40333) + CoA (MNXM727276) + phosphate (MNXM9)
Not balanced or not checked.
Compounds:
- a cytidine in mRNA (MNXM1091043; rheaG:15145)
- acetyl-CoA (MNXM1104266; chebi:57288), C23H34N7O17P3S, charge -4, SMILES CC(=O)SCCNC(=O)CCNC(=O)[C@H](O)C(C)(C)COP(=O)([O-])OP(=O)([O-])OC[C@H]1O[C@@H](N2C=NC3=C2N=CN=C3N)[C@H](O)[C@@H]1OP(=O)([O-])[O-]
- ATP (MNXM3; chebi:30616), C10H12N5O13P3, charge -4, SMILES NC1=NC=NC2=C1N=CN2[C@@H]1O[C@H](COP(=O)([O-])OP(=O)([O-])OP(=O)([O-])[O-])[C@@H](O)[C@H]1O
- H2O (WATER; mnx:WATER), H2O, charge 0, SMILES [H]O[H]
- an N(4)-acetylcytidine in mRNA (MNXM1091044; rheaG:15146)
- ADP (MNXM40333; chebi:456216), C10H12N5O10P2, charge -3, SMILES NC1=NC=NC2=C1N=CN2[C@@H]1O[C@H](COP(=O)([O-])OP(=O)([O-])[O-])[C@@H](O)[C@H]1O
- CoA (MNXM727276; chebi:57287), C21H32N7O16P3S, charge -4, SMILES CC(C)(COP(=O)([O-])OP(=O)([O-])OC[C@H]1O[C@@H](N2C=NC3=C2N=CN=C3N)[C@H](O)[C@@H]1OP(=O)([O-])[O-])[C@@H](O)C(=O)NCCC(=O)NCCS
- phosphate (MNXM9; chebi:43474), HO4P, charge -2, SMILES [H]OP(=O)([O-])[O-]

The same reaction in each source database:
- Rhea 58480: a cytidine in mRNA + acetyl-CoA + ATP + H2O = an N(4)-acetylcytidine in mRNA + ADP + phosphate + CoA + H(+)
